Source: MetaCyc pathway diagram

Processes:
1. ser + a tetrahydrofolate <=> H2O + a 5,10-methylenetetrahydrofolate + gly
   catalysed by: serine hydroxymethyltransferase, cytosolic; SHMT; GlyA; serine hydroxymethyltransferase (needs or is activated by a tetrahydrofolate) (inhibited by K+, Ca2+, Na+, PLP, glyoxylate); GlyA (needs or is activated by PLP) (inhibited by methylmethanethiosulfonate, 5,5'-dithio-bis-2-nitrobenzoate, chloride, D-ala); serine hydroxymethyltransferase 1; serine hydroxymethyltransferase (needs or is activated by PLP) (inhibited by pyridoxamine 5'-phosphate); serine hydroxymethyltransferase [mitochondrion]; serine hydroxymethyltransferase, mitochondrial

Pathway name: glycine biosynthesis I

Identifier: GLYSYN-PWY
